MNXR179053: TRANS-RXNBWI-115572.ce.maizeexp.GTP_GTP

Reaction: PMF [side 1] + GTP [side 1] = PMF [side 2] + GTP [side 2]
Mass and charge balanced. Transport between compartments.
Compounds:
- PMF (MNXM01; mnx:PMF), H, charge 1, SMILES [H+]
- GTP (MNXM1103553; chebi:37565), C10H12N5O14P3, charge -4, SMILES NC1=NC2=C(N=CN2[C@@H]2O[C@H](COP(=O)([O-])OP(=O)([O-])OP(=O)([O-])[O-])[C@@H](O)[C@H]2O)C(=O)N1

The same reaction in each source database:
- ModelSEED rxn29868 (TRANS-RXNBWI-115572.ce.maizeexp.GTP_GTP): GTP [outside] + H+ [outside] = GTP [inside] + H+ [inside]
